EC 1.3.7.13: 3,8-divinyl protochlorophyllide a 8-vinyl-reductase (ferredoxin) (BRENDA)
Reaction: protochlorophyllide a + 2 oxidized ferredoxin [iron-sulfur] cluster = 3,8-divinyl protochlorophyllide a + 2 reduced ferredoxin [iron-sulfur] cluster + 2 H+
Class: Oxidoreductases > Acting on the CH-CH group of donors > With an iron-sulfur protein as acceptor
Synonyms: 3,8-divinyl chlorophyllide reductase, 8-vinyl reductase, 8V reductase, 8VR, bciB, C8-vinyl reductase, C8-vinyl-reductase, chlorophyllide a oxidoreductase, Ctha_1208, cyano-type divinyl chlorophyllide a 8-vinyl-reductase, DVR, F-DVR, Fd-dependent DVR, ferredoxin-dependent 8-vinyl-protochlorophyllide reductase, frhB, nucleoside-diphosphate-sugar epimerase, PChlide reductase, RSP_3070, Slr1923, Slr1923 potein, SyF-DVR
MetaCyc pathways: bacteriochlorophyll a biosynthesis; bacteriochlorophyll c biosynthesis; bacteriochlorophyll d biosynthesis; bacteriochlorophyll e biosynthesis; chlorophyll a biosynthesis III

Protein in Synechocystis sp. PCC 6803: slr1923 (P74473) [Canniffe 2014b, Ito 2014b, Suehiro 2021]
Natural substrates and products in Synechocystis sp. PCC 6803: 3,8-divinyl chlorophyllide a + reduced ferredoxin [iron-sulfur] cluster + NADPH + H+ -> chlorophyllide a + oxidized ferredoxin [iron-sulfur] cluster + NADP+ (preferred substrate) [Canniffe 2014b]; 3,8-divinyl protochlorophyllide a + reduced ferredoxin [iron-sulfur] cluster + NADPH + H+ -> protochlorophyllide a + oxidized ferredoxin [iron-sulfur] cluster + NADP+ (is reduced only under conditions in which this pigment accumulates as a result of perturbed formation of chlorophyllide) [Canniffe 2014b]; although the native BciB is able to reduce the 8V group of Pchlide, the preferred substrate for this enzyme is 8V Chlide, with only a small amount of 8E Pchlide detected in the wild-type when grown under pigment accumulating conditions [Canniffe 2014b]; 3,8-divinyl chlorophyll a + reduced ferredoxin [iron-sulfur] cluster + H+ -> chlorophyll a + oxidized ferredoxin [iron-sulfur] cluster [Ito 2014b]; 3,8-divinyl chlorophyllide a + reduced ferredoxin [iron-sulfur] cluster + H+ -> chlorophyllide a + oxidized ferredoxin [iron-sulfur] cluster [Ito 2014b]; 3,8-divinyl protochlorophyllide a + reduced ferredoxin [iron-sulfur] cluster + H+ -> protochlorophyllide a + oxidized ferredoxin [iron-sulfur] cluster [Ito 2014b]; cyanobacterial 3,8-divinyl chlorophyllide reductase (DVR) is a Chl biosynthetic enzyme that has many promiscuous activities besides the 3,8-divinyl chlorophyllide reductase activity, e.g. 7-hydroxymethyl chlorophyll a reductase activity. The Chl c2 to Chl c1 conversion is existent in cyanobacteria as a promiscuous activity of F-DVR. Chl c1 is synthesized by the reduction of the 8-vinyl group of Chl c2 or Chl c1 is synthesized from monovinyl-protochlorophyllide by the dehydrogenase [Ito 2014b]; chlorophyllide a + 2 oxidized ferredoxin [iron-sulfur] cluster -> 8-vinyl chlorophyllide a + 2 reduced ferredoxin [iron-sulfur] cluster + 2 H+ [Suehiro 2021]
Substrates and products in Synechocystis sp. PCC 6803: substrate specificity, overview. Cyanobacterial F-DVR exhibits a broad substrate specificity and converts 3,8-divinylprotochlorophyllide a, 3,8-divinyl chlorophyllide a, and 3,8-divinyl chlorophyll a to the respective monovinyl molecules. When 7-hydroxymethyl chlorophyllide (HMChlide) a is incubated with F-DVR, chlorophyllide a is generated [Ito 2014b]
Cofactors in Synechocystis sp. PCC 6803: ferredoxin [iron-sulfur] cluster [Canniffe 2014b]; NADPH [Canniffe 2014b]; ferredoxin [iron-sulfur] cluster (dependent on) [Ito 2014b]; FAD [Suehiro 2021]; Fe-S center [Suehiro 2021]; Ferredoxin [Suehiro 2021]; BciB contains c, has FAD as a cofactor, and uses ferredoxin (Fd) as a reductant [Suehiro 2021]
Metals and ions in Synechocystis sp. PCC 6803: Fe2+ (in the [Fe-S] cluster) [Suehiro 2021]
Function in Synechocystis sp. PCC 6803: evolution (two unrelated classes of C8-vinyl reductase are known to exist, BciA and BciB) [Canniffe 2014b]; metabolism (the majority of (B)Chls utilized for light-harvesting carry an ethyl group at the C8 position (8E) of the macrocycle. This group is produced by the reduction of a vinyl group (8V), catalysed by an 8V reductase, 8VR, resulting in the production of an 8E pigment) [Canniffe 2014b]; BciB functions as an 8VR and does not require the presence of an additional subunit [Canniffe 2014b]; evolution (either F-DVR or N-DVR is found in most photosynthetic organisms, yet both F-DVR and N-DVR exist in the genome of diatoms that contain Chl a and Chl c1) [Ito 2014b]; metabolism (the enzyme is involved the chlorophyll biosynthetic pathways of oxygenic photosynthetic organisms. At the later steps of chlorophyll biosynthesis, 3,8-divinyl-chlorophyllide (Chlide) a is converted to monovinyl (MV)-Chlide a by DVR. Involvement of DVR in Chl c biosynthesis) [Ito 2014b]; evolution (two isozymes of 8-vinyl reductase are described in oxygenic photosynthetic organisms: one encoded by BciA and another by BciB. Only BciB contains an [Fe-S] cluster and most cyanobacteria harbor this form, whereas a few contain BciA. Given this disparity in distribution. Cyanobacterial BciA encodes a functional 8-vinyl reductase, as evidenced by measuring the in vitro activity of recombinant Synechococcus and Acaryochloris BciA. Genomic comparison reveals that BciB had been replaced by BciA during evolution of the marine cyanobacterium Synechococcus, and coincided with replacement of Fe-superoxide dismutase (SOD) with Ni-SOD. These findings imply that the acquisition of BciA confers an adaptive advantage to cyanobacteria living in low-iron oceanic environments) [Suehiro 2021]; metabolism (during chlorophyll synthesis, chlorophyllide with a vinyl group at position 8 is produced as a precursor. The divinyl chlorophyllide has two vinyl groups, at positions 3 and 8, respectively. The vinyl group at position 8 is reduced to an ethyl group by 8-vinyl (8V) reductase to form chlorophyllide, which is then esterified with phytyl diphosphate to give chlorophyll. In photosynthetic bacteria, photosynthesis-related genes form clusters. The BciB gene encodes the 8V reductase. BciB contains an [Fe-S] cluster, has FAD as a cofactor, and uses ferredoxin (Fd) as a reductant. BciB of Synechocystis PCC6803, a model cyanobacterium without chlorophyll b, exhibits both 7-hydroxymethyl chlorophyll a reductase and 8V reductase activity. Synechocystis BciB can convert chlorophyll b to chlorophyll a, but in Synechocystis, such activity has no impact on its metabolism, since it does not synthesize chlorophyll b) [Suehiro 2021]
Localisation in Synechocystis sp. PCC 6803: membrane [Canniffe 2014b]
Variants in Synechocystis sp. PCC 6803: generation of an enzyme BciB knockout mutant and recombinant expression of Rhodobacter sphaeroides gene bciA in the mutant [Canniffe 2014b]; construction of a 8V reductase-deficient Synechocystis by disruption of the slr1923 locus with a chloramphenicol resistance cassette. BciA and BciB can be readily exchanged, and BciA can be efficiently transferred to cyanobacteria [Suehiro 2021]
Cloning in Synechocystis sp. PCC 6803: gene slr1923, phylogenetic analysis [Ito 2014b]; gene slr1923, DNA and amino acid sequence determination and analysis, sequence comparisons, phylogenetic analysis, recombinant expression in Escherichia coli [Suehiro 2021]
Names used in Synechocystis sp. PCC 6803: 8V reductase [Canniffe 2014b]; 8VR [Canniffe 2014b]; bciB [Canniffe 2014b, Suehiro 2021]; C8-vinyl reductase [Canniffe 2014b]; nucleoside-diphosphate-sugar epimerase (UniProt) [Canniffe 2014b]; RSP_3070 [Canniffe 2014b]; 3,8-divinyl chlorophyllide reductase [Ito 2014b]; DVR [Ito 2014b]; F-DVR [Ito 2014b]; Fd-dependent DVR [Ito 2014b]; Slr1923 [Ito 2014b, Suehiro 2021]; Slr1923 potein [Ito 2014b]; SyF-DVR [Ito 2014b]; 8-vinyl reductase [Suehiro 2021]

Protein in Chloroherpeton thalassium: studied in [Saunders 2013a, Liu 2011, Yamamoto 2020]; Ctha_1208 (B3QYX9) [Saunders 2013b]
Natural substrates and products in Chloroherpeton thalassium: 8-vinyl protochlorophyllide a + oxidized ferredoxin [iron-sulfur] cluster -> protochlorophyllide a + reduced ferredoxin [iron-sulfur] cluster + H+ [Saunders 2013a]; protochlorophyllide a + oxidized ferredoxin [iron-sulfur] cluster -> 3,8-divinyl protochlorophyllide a + reduced ferredoxin [iron-sulfur] cluster + H+ [Liu 2011]; 3,8-divinyl protochlorophyllide a + reduced ferredoxin [iron-sulfur] cluster + NADPH + H+ -> protochlorophyllide a + oxidized ferredoxin [iron-sulfur] cluster + NADP+ [Saunders 2013b]; chlorophyllide a + 2 oxidized ferredoxin [iron-sulfur] cluster -> 8-vinyl chlorophyllide a + 2 reduced ferredoxin [iron-sulfur] cluster + 2 H+ [Yamamoto 2020]; protochlorophyllide a + 2 oxidized ferredoxin [iron-sulfur] cluster -> 8-vinyl protochlorophyllide a + 2 reduced ferredoxin [iron-sulfur] cluster + 2 H+ [Yamamoto 2020]
Substrates and products in Chloroherpeton thalassium: using electrons provided by reduced ferredoxin or dithionite, recombinant BciB is active and reduced the 8-vinyl moiety of the substrate, 8-vinyl protochlorophyllide, producing protochlorophyllide a. BciB requires an additional electron donor, ferredoxin, together with NADPH [Saunders 2013b]
Cofactors in Chloroherpeton thalassium: FAD [Saunders 2013a, Yamamoto 2020]; [4Fe-4S]-center (the enzyme binds two [4Fe-4S] clusters, one of which may not be essential for the activity of the enzyme) [Saunders 2013a]; FAD (recombinant BciB binds a flavin adenine dinucleotide cofactor) [Saunders 2013b]; BciB requires an additional electron donor, ferredoxin, together with NADPH [Saunders 2013b]; NADPH [Saunders 2013b]; [4Fe-4S] cluster (recombinant BciB binds two [4Fe-4S] clusters, one of which may not be essential for the activity of the enzyme, determined by EPR spectroscopy as well as quantitative analyses of bound iron and sulfide) [Saunders 2013b]; Fe-S center [Yamamoto 2020]; Ferredoxin [Yamamoto 2020]
Function in Chloroherpeton thalassium: structural modeling of BciB based on a structure for the FrhB subunit of F420-reducing [NiFe]-hydrogenase of Methanothermobacter marburgensis, overview [Saunders 2013b]; metabolism (bacteriochlorophyll a (BChl) is an essential pigment for anoxygenic photosynthesis. In late steps of the BChl biosynthesis, the C8 vinyl group and C7=C8 double bond of 8-vinyl chlorophyllide a (8 V-Chlide) are reduced by a C8 vinyl reductase (8VR), BciA (EC 1.3.1.75) or BciB and a nitrogenase-like enzyme, chlorophyllide a oxidoreductase (COR, EC 1.3.7.15), respectively, to produce 3-vinyl-bacteriochlorphyllide a) [Yamamoto 2020]; physiological function (bacteriochlorophyll a (BChl) is an essential pigment for anoxygenic photosynthesis. In late steps of the BChl biosynthesis, the C8 vinyl group and C7=C8 double bond of 8-vinyl chlorophyllide a (8 V-Chlide) are reduced by a C8 vinyl reductase (8VR), BciA (EC 1.3.1.75) or BciB, and a nitrogenase-like enzyme, chlorophyllide a oxidoreductase (COR), respectively, to produce 3-vinyl-bacteriochlorphyllide a. BciB is a FAD-containing FeS protein that uses reduced ferredoxin as the reductant for the 8-vinyl reduction of 8 V-Chlide or 8 V-PChlide, while BciA utilizes NADPH. BciB is a FAD-containing FeS protein that uses reduced ferredoxin as the reductant for the 8-vinyl reduction of 8 V-Chlide or 8 V-PChlide) [Yamamoto 2020]
Subunits in Chloroherpeton thalassium: x * 47000, recombinant His6-tagged enzyme, SDS-PAGE [Saunders 2013b]
pH optimum in Chloroherpeton thalassium: 7.5 (assay at) [Saunders 2013b]
Temperature optimum in Chloroherpeton thalassium: 22 °C (assay at room temperature) [Saunders 2013b]
Cloning in Chloroherpeton thalassium: expressed in Escherichia coli [Saunders 2013a]; gene bciB, cloning in Escherichia coli strain JM109, recombinant expression of C-terminally His6-tagged in Escherichia coli strain BL21(DE3). Plasmid pET28-CthaBciB is cotransformed into strain BL21(DE3) along with the plasmid pDB1282, which contains the genes iscS, iscU, iscA, hscA, hscB, and fdx for Fe/S-cluster assembly from Azotobacter vinelandii under the control of an arabinose-inducible promoter to produce Escherichia coli strain AHS-1 [Saunders 2013b]
Purification in Chloroherpeton thalassium: gene bciB, recombinant C-terminally His6-tagged from Escherichia coli strain AHS-1 under anaerobic conditions by cobalt affinity chromatography, ultrafiltration, and desalting gel filtration [Saunders 2013b]
Names used in Chloroherpeton thalassium: bciB [Saunders 2013a, Liu 2011, Saunders 2013b, Yamamoto 2020]; ferredoxin-dependent 8-vinyl-protochlorophyllide reductase [Saunders 2013a]; 8-vinyl reductase [Saunders 2013b]; Ctha_1208 [Saunders 2013b]; PChlide reductase [Saunders 2013b]; 8VR [Yamamoto 2020]; C8 vinyl reductase [Yamamoto 2020]; cvrA [Yamamoto 2020]

Protein in Acaryochloris marina: studied in [Chen 2016a]; frhB (B0CAB4) [Chen 2016b, Suehiro 2021]
Natural substrates and products in Acaryochloris marina: protochlorophyllide a + oxidized ferredoxin [iron-sulfur] cluster -> 3,8-divinyl protochlorophyllide a + reduced ferredoxin [iron-sulfur] cluster + H+ [Chen 2016a]; 3,8-divinyl protochlorophyllide a + reduced ferredoxin [iron-sulfur] cluster + H+ + NADPH + H+ -> protochlorophyllide a + oxidized ferredoxin [iron-sulfur] cluster + NADP+ [Chen 2016b]; chlorophyllide a + 2 oxidized ferredoxin [iron-sulfur] cluster -> 8-vinyl chlorophyllide a + 2 reduced ferredoxin [iron-sulfur] cluster + 2 H+ [Suehiro 2021]
Cofactors in Acaryochloris marina: ferredoxin [iron-sulfur] cluster [Chen 2016b]; NADPH [Chen 2016b]; FAD [Suehiro 2021]; Fe-S center [Suehiro 2021]; Ferredoxin [Suehiro 2021]; BciB contains c, has FAD as a cofactor, and uses ferredoxin (Fd) as a reductant [Suehiro 2021]
Metals and ions in Acaryochloris marina: Fe2+ (in the [Fe-S] cluster) [Suehiro 2021]
Function in Acaryochloris marina: evolution (two unrelated classes of 8-vinyl reductases are known to exist in oxygenic phototrophs, BciA and BciB. Transcript and proteomic analysis of Acaryochloris marina reveal that both bciA and bciB are expressed and their encoded proteins are present in the cell, possibly in order to ensure that all synthesized chlorophyll pigment carries an ethyl group at C-8. The presence of two 8-vinyl reductases is unique for cyanobacteria. The phylogenetic positions of Acaryochloris marina BciA and BciB are both broadly consistent with those shown for Acaryochloris marina in the 16S rRNA trees, suggesting that the bciA and bciB genes have not been acquired by horizontal transfer. However, the positions of Synechococcus spp. in the BciA tree and the clade containing the green sulfur bacteria in the BciB tree are inconsistent with the 16S rRNA phylogeny, indicating that there may have been lateral transfer events during the evolution of both bciA and bciB) [Chen 2016b]; malfunction (loss of 8-vinyl reductase activity in Acaryochloris marina results in the production of 8-vinyl-Chl a and 8-vinyl-Chl d with a negative effect on viability of the cells) [Chen 2016b]; the enzyme encoded by gene frhB shows 3,8-divinyl protochlorophyllide a 8-vinyl-reductase (ferredoxin) activity and shall be renamed bciB [Chen 2016b]; physiological function (functional complementation of an enzyme-deficient DELTAbciB Synechocystis sp. strain PCC 6803) [Chen 2016b]; evolution (two isozymes of 8-vinyl reductase are described in oxygenic photosynthetic organisms: one encoded by BciA and another by BciB. Only BciB contains an [Fe-S] cluster and most cyanobacteria harbor this form, whereas a few contain BciA. Given this disparity in distribution. Cyanobacterial BciA encodes a functional 8-vinyl reductase, as evidenced by measuring the in vitro activity of recombinant Synechococcus and Acaryochloris BciA. Genomic comparison reveals that BciB had been replaced by BciA during evolution of the marine cyanobacterium Synechococcus, and coincided with replacement of Fe-superoxide dismutase (SOD) with Ni-SOD. These findings imply that the acquisition of BciA confers an adaptive advantage to cyanobacteria living in low-iron oceanic environments) [Suehiro 2021]; metabolism (during chlorophyll synthesis, chlorophyllide with a vinyl group at position 8 is produced as a precursor. The divinyl chlorophyllide has two vinyl groups, at positions 3 and 8, respectively. The vinyl group at position 8 is reduced to an ethyl group by 8-vinyl (8V) reductase to form chlorophyllide, which is then esterified with phytyl diphosphate to give chlorophyll. In photosynthetic bacteria, photosynthesis-related genes form clusters. The BciB gene encodes the 8V reductase. BciB contains an [Fe-S] cluster, has FAD as a cofactor, and uses ferredoxin (Fd) as a reductant) [Suehiro 2021]
Subunits in Acaryochloris marina: x * 45000, SDS-PAGE [Chen 2016a]; x * 45492, calculated from amino acid sequence [Chen 2016a]; x * 45492, sequence calculation [Chen 2016b]
Molecular weight in Acaryochloris marina: 45000 Da (x * 45000, SDS-PAGE) [Chen 2016a]
Cloning in Acaryochloris marina: expressed in an 8-vinyl chlorophyll a-producing DELTAbciB strain of Synechocystis sp. strain PCC 6803 [Chen 2016a]; gene bciB or frhB, DNA and amino acid sequence determination and analysis, phylogenetic analysis, frhB is introduced into an 8-vinyl chlorophyll a-producing DELTAbciB strain of Synechocystis sp. strain PCC 6803, and restores synthesis of the pigment with an ethyl group at C-8, demonstrating its activity as 8-vinyl reductase, subcloning in Escherichia coli strain JM109 [Chen 2016b]; gene AM1_2849, DNA and amino acid sequence determination and analysis, sequence comparisons, phylogenetic analysis, recombinant expression in Escherichia coli [Suehiro 2021]
Names used in Acaryochloris marina: bciB [Chen 2016a, Chen 2016b, Suehiro 2021]; frhB [Chen 2016a, Chen 2016b, Suehiro 2021]; 8-vinyl reductase [Chen 2016b, Suehiro 2021]; 8VR [Chen 2016b]; AM1_2849 [Suehiro 2021]

Protein in Synechocystis sp.: slr1923 (P74473) [Ito 2014a, Canniffe 2014a]
Natural substrates and products in Synechocystis sp.: protochlorophyllide a + oxidized ferredoxin [iron-sulfur] cluster -> 3,8-divinyl protochlorophyllide a + reduced ferredoxin [iron-sulfur] cluster + H+ [Ito 2014a, Canniffe 2014a]
Names used in Synechocystis sp.: 3,8-divinyl chlorophyllide reductase [Ito 2014a]; bciB [Ito 2014a, Canniffe 2014a]; F-DVR [Ito 2014a]; Slr1923 [Ito 2014a, Canniffe 2014a]; C8-vinyl-reductase [Canniffe 2014a]

Protein in Chloroherpeton thalassium ATCC 35110: studied in [Liu 2011]; Ctha_1208 (B3QYX9) [Saunders 2013b]
Natural substrates and products in Chloroherpeton thalassium ATCC 35110: protochlorophyllide a + oxidized ferredoxin [iron-sulfur] cluster -> 3,8-divinyl protochlorophyllide a + reduced ferredoxin [iron-sulfur] cluster + H+ [Liu 2011]; 3,8-divinyl protochlorophyllide a + reduced ferredoxin [iron-sulfur] cluster + NADPH + H+ -> protochlorophyllide a + oxidized ferredoxin [iron-sulfur] cluster + NADP+ [Saunders 2013b]
Substrates and products in Chloroherpeton thalassium ATCC 35110: using electrons provided by reduced ferredoxin or dithionite, recombinant BciB is active and reduced the 8-vinyl moiety of the substrate, 8-vinyl protochlorophyllide, producing protochlorophyllide a. BciB requires an additional electron donor, ferredoxin, together with NADPH [Saunders 2013b]

Protein in Rhodopseudomonas palustris: studied in [Harada 2014]
Natural substrates and products in Rhodopseudomonas palustris: protochlorophyllide a + oxidized ferredoxin [iron-sulfur] cluster -> 3,8-divinyl protochlorophyllide a + reduced ferredoxin [iron-sulfur] cluster + H+ [Harada 2014]
Names used in Rhodopseudomonas palustris: bciB [Harada 2014]; chlorophyllide a oxidoreductase [Harada 2014]

Protein in Chlorobium ferrooxidans / Chlorobium limicola / Chlorobium phaeobacteroides / Pelodictyon clathratiforme / Prosthecochloris aestuarii: studied in [Liu 2011]
Natural substrates and products in Chlorobium ferrooxidans / Chlorobium limicola / Chlorobium phaeobacteroides / Pelodictyon clathratiforme / Prosthecochloris aestuarii: protochlorophyllide a + oxidized ferredoxin [iron-sulfur] cluster -> 3,8-divinyl protochlorophyllide a + reduced ferredoxin [iron-sulfur] cluster + H+ [Liu 2011]
Names used in Chlorobium ferrooxidans / Chlorobium limicola / Chlorobium phaeobacteroides / Pelodictyon clathratiforme / Prosthecochloris aestuarii: bciB [Liu 2011]

Protein in Acaryochloris marina MBIC11017: frhB (B0CAB4) [Chen 2016b, Suehiro 2021]
Natural substrates and products in Acaryochloris marina MBIC11017: 3,8-divinyl protochlorophyllide a + reduced ferredoxin [iron-sulfur] cluster + H+ + NADPH + H+ -> protochlorophyllide a + oxidized ferredoxin [iron-sulfur] cluster + NADP+ [Chen 2016b]; chlorophyllide a + 2 oxidized ferredoxin [iron-sulfur] cluster -> 8-vinyl chlorophyllide a + 2 reduced ferredoxin [iron-sulfur] cluster + 2 H+ [Suehiro 2021]

Protein in Rhodopseudomonas palustris J1002: studied in [Harada 2014]
Natural substrates and products in Rhodopseudomonas palustris J1002: protochlorophyllide a + oxidized ferredoxin [iron-sulfur] cluster -> 3,8-divinyl protochlorophyllide a + reduced ferredoxin [iron-sulfur] cluster + H+ [Harada 2014]

Protein in Chlorobium ferrooxidans DSM 13031 / Chlorobium limicola DSM 245 / Chlorobium phaeobacteroides DSM 266 / Pelodictyon clathratiforme DSM 5477 / Prosthecochloris aestuarii DSM 271: studied in [Liu 2011]
Natural substrates and products in Chlorobium ferrooxidans DSM 13031 / Chlorobium limicola DSM 245 / Chlorobium phaeobacteroides DSM 266 / Pelodictyon clathratiforme DSM 5477 / Prosthecochloris aestuarii DSM 271: protochlorophyllide a + oxidized ferredoxin [iron-sulfur] cluster -> 3,8-divinyl protochlorophyllide a + reduced ferredoxin [iron-sulfur] cluster + H+ [Liu 2011]

Protein in no activity in Rhodobacter sphaeroides: studied in [Harada 2014]

Natural substrates and products in Rhodopseudomonas palustris J002: protochlorophyllide a + oxidized ferredoxin [iron-sulfur] cluster -> 3,8-divinyl protochlorophyllide a + reduced ferredoxin [iron-sulfur] cluster + H+ [Harada 2014]

References:
[Ito 2014a] Ito, H.; Tanaka, A. Evolution of a new chlorophyll metabolic pathway driven by the dynamic changes in enzyme promiscuous activity (2014), Plant Cell Physiol., 55, 593-603.
[Harada 2014] Harada, J.; Mizoguchi, T.; Tsukatani, Y.; Yokono, M.; Tanaka, A.; Tamiaki, H. Chlorophyllide a oxidoreductase works as one of the divinyl reductases specifically involved in bacteriochlorophyll a biosynthesis (2014), J. Biol. Chem., 289, 12716-12726.
[Canniffe 2014a] Canniffe, D.P.; Chidgey, J.W.; Hunter, C.N. Elucidation of the preferred routes of C8-vinyl reduction in chlorophyll and bacteriochlorophyll biosynthesis (2014), Biochem. J., 462, 433-440.
[Saunders 2013a] Saunders, A.H.; Golbeck, J.H.; Bryant, D.A. Characterization of BciB: a ferredoxin-dependent 8-vinyl-protochlorophyllide reductase from the green sulfur bacterium Chloroherpeton thalassium (2013), Biochemistry, 52, 8442-8451.
[Liu 2011] Liu, Z.; Bryant, D.A. Multiple types of 8-vinyl reductases for (bacterio)chlorophyll biosynthesis occur in many green sulfur bacteria (2011), J. Bacteriol., 193, 4996-4998.
[Chen 2016a] Chen, G.E.; Hitchcock, A.; Jackson, P.J.; Chaudhuri, R.R.; Dickman, M.J.; Hunter, C.N.; Canniffe, D.P. Two unrelated 8-vinyl reductases ensure production of mature chlorophylls in Acaryochloris marina (2016), J. Bacteriol., 198, 1393-1400.
[Canniffe 2014b] Canniffe, D.P.; Chidgey, J.W.; Hunter, C.N. Elucidation of the preferred routes of C8-vinyl reduction in chlorophyll and bacteriochlorophyll biosynthesis (2014), Biochem. J., 462, 433-440 .
[Saunders 2013b] Saunders, A.H.; Golbeck, J.H.; Bryant, D.A. Characterization of BciB a ferredoxin-dependent 8-vinyl-protochlorophyllide reductase from the green sulfur bacterium Chloroherpeton thalassium (2013), Biochemistry, 52, 8442-8451 .
[Chen 2016b] Chen, G.E.; Hitchcock, A.; Jackson, P.J.; Chaudhuri, R.R.; Dickman, M.J.; Hunter, C.N.; Canniffe, D.P. Two unrelated 8-vinyl reductases ensure production of mature chlorophylls in Acaryochloris marina (2016), J. Bacteriol., 198, 1393-1400 .
[Ito 2014b] Ito, H.; Tanaka, A. Evolution of a new chlorophyll metabolic pathway driven by the dynamic changes in enzyme promiscuous activity (2014), Plant Cell Physiol., 55, 593-603 .
[Suehiro 2021] Suehiro, H.; Tanaka, R.; Ito, H. Distribution and functional analysis of the two types of 8-vinyl reductase involved in chlorophyll biosynthesis in marine cyanobacteria (2021), Arch. Microbiol., 203, 3565-3575 .
[Yamamoto 2020] Yamamoto, H.; Mizoguchi, T.; Tsukatani, Y.; Tamiaki, H.; Kurisu, G.; Fujita, Y. Chlorophyllide a oxidoreductase preferentially catalyzes 8-vinyl reduction over B-ring reduction of 8-vinyl chlorophyllide a in the late steps of bacteriochlorophyll biosynthesis (2020), ChemBioChem, 21, 1760-1766 .